GAPDH
Organism: Homo sapiens

Complexes listed under this subunit:
1. HT_DM_Cluster327: GAPDHS, GAPDH, SRF [Compleat; PMID 22036573]
2. HT_DM_Cluster342: GAPDHS, GAPDH, TAGLN2, TAGLN, CNN3, TAGLN3 [Compleat; PMID 22036573]
3. GAPDH x4 [PDB; PDB:6iq6, PDB:1u8f, PDB:6ynd, PDB:8g17, PDB:4wni, PDB:8g16, PDB:6ynh, PDB:8g13]
4. Ecsit complex (ECSIT, MT-CO2, GAPDH, TRAF6, NDUFAF1): MT-CO2, GAPDH, ECSIT, NDUFAF1, TRAF6 [CORUM, Compleat; PMID 17344420]